SPAG7 (sperm associated antigen 7)
Signalling relations curated in SPIKE. Organism: Homo sapiens.

- Interacts with: ABHD16A (IP) [PMID 14667819, 16189514]